New Insights into LINC00346 and its Role in Disease
New Insights into LINC00346 and its Role in Disease. Juan Lu, et al. Front Cell Dev Biol. 2021;9:819785. PMC8794746, F1

Mechanisms of LINC00346 in HCC (HCC). LINC00346 upregulates the expression levels of CDK1 and CCNB1 by sponging miR-199a-3p in HCC. It attenuates cell invasion and apoptosis and to regulates the cell cycle by regulating p53 and the miR-199a-3p/CDK1/CCNB1 axis. LINC00346 facilitates WDR18 expression and activates the Wnt/β-catenin pathway by acting as a sponge of miR-542-3p in HCC. β-catenin and LINC00346 form a positive feedback loop by interacting with MYC. Finally, LINC00346 affects cell proliferation and survival by activating the JAK-STAT3 signaling pathway.

Candidate Homo sapiens genes, from OCR of the figure and alias matching: MAL, CDK1, CCNB1, STAT3, WDR18, MYC, CTNNB1
